A compound

## Properties
Formula: C17H14O6
Exact mass: 314.0790
Mol weight: 314.29

## Classification
Lipids > PK  Polyketides > PK12 Flavonoids > PK1211 Flavones and Flavonols

This compound is Cirsimaritin.
KEGG compound C17785
Also called: Scrophulein; 4',5-Dihydroxy-6,7-dimethoxyflavone

## Cross-references
CAS: 6601-62-3
PubChem: 96024104
ChEBI: 81337
LIPIDMAPS: LMPK12111163
KNApSAcK: C00003837
NIKKAJI: J94.487D
